holo-[ACP] + 6 malonyl-CoA + acetyl-CoA + 6 H(+) = 3,5,7,9,11,13-hexaoxotetradecanoyl-[ACP] + 6 CO2 + 7 CoA
Rhea reaction RHEA:64484

Left side:
- holo-[ACP]: GENERIC:9685; reactive part O-(pantetheine-4'-phosphoryl)-L-serine residue (CHEBI:64479)
- acetyl-CoA [acetyl-CoA(4−)]: CHEBI:57288; formula C23H34N7O17P3S, charge -4; SMILES CC(=O)SCCNC(=O)CCNC(=O)[C@H](O)C(C)(C)COP(=O)([O-])OP(=O)([O-])OC[C@H]1O[C@@H](n2cnc3c(N)ncnc32)[C@H](O)[C@@H]1OP(=O)([O-])[O-]
- 6 x malonyl-CoA [malonyl-CoA(5−)]: CHEBI:57384; formula C24H33N7O19P3S, charge -5; SMILES CC(C)(COP(=O)([O-])OP(=O)([O-])OC[C@H]1O[C@@H](n2cnc3c(N)ncnc32)[C@H](O)[C@@H]1OP(=O)([O-])[O-])[C@@H](O)C(=O)NCCC(=O)NCCSC(=O)CC(=O)[O-]
- 6 x H(+) [hydron]: CHEBI:15378; formula H, charge 1; SMILES [H+]
Right side:
- 3,5,7,9,11,13-hexaoxotetradecanoyl-[ACP]: GENERIC:15846; reactive part O-[S-(3,5,7,9,11,13-hexaoxotetradecanoyl)pantetheine-4'-phosphoryl]serine residue (CHEBI:142800)
- 6 x CO2 [carbon dioxide]: CHEBI:16526; formula CO2, charge 0; SMILES O=C=O
- 7 x CoA [coenzyme A(4−)]: CHEBI:57287; formula C21H32N7O16P3S, charge -4; SMILES CC(C)(COP(=O)([O-])OP(=O)([O-])OC[C@H]1O[C@@H](n2cnc3c(N)ncnc32)[C@H](O)[C@@H]1OP(=O)([O-])[O-])[C@@H](O)C(=O)NCCC(=O)NCCS
Reaction SMILES (left to right): *N[C@@H](COP(=O)([O-])OCC(C)(C)[C@@H](O)C(=O)NCCC(=O)NCCS)C(*)=O.CC(C)(COP(=O)([O-])OP(=O)([O-])OC[C@H]1O[C@@H](N2C=NC3=C2N=CN=C3N)[C@H](O)[C@@H]1OP(=O)([O-])[O-])[C@@H](O)C(=O)NCCC(=O)NCCSC(=O)CC(=O)[O-].CC(C)(COP(=O)([O-])OP(=O)([O-])OC[C@H]1O[C@@H](N2C=NC3=C2N=CN=C3N)[C@H](O)[C@@H]1OP(=O)([O-])[O-])[C@@H](O)C(=O)NCCC(=O)NCCSC(=O)CC(=O)[O-].CC(C)(COP(=O)([O-])OP(=O)([O-])OC[C@H]1O[C@@H](N2C=NC3=C2N=CN=C3N)[C@H](O)[C@@H]1OP(=O)([O-])[O-])[C@@H](O)C(=O)NCCC(=O)NCCSC(=O)CC(=O)[O-].CC(C)(COP(=O)([O-])OP(=O)([O-])OC[C@H]1O[C@@H](N2C=NC3=C2N=CN=C3N)[C@H](O)[C@@H]1OP(=O)([O-])[O-])[C@@H](O)C(=O)NCCC(=O)NCCSC(=O)CC(=O)[O-].CC(C)(COP(=O)([O-])OP(=O)([O-])OC[C@H]1O[C@@H](N2C=NC3=C2N=CN=C3N)[C@H](O)[C@@H]1OP(=O)([O-])[O-])[C@@H](O)C(=O)NCCC(=O)NCCSC(=O)CC(=O)[O-].CC(C)(COP(=O)([O-])OP(=O)([O-])OC[C@H]1O[C@@H](N2C=NC3=C2N=CN=C3N)[C@H](O)[C@@H]1OP(=O)([O-])[O-])[C@@H](O)C(=O)NCCC(=O)NCCSC(=O)CC(=O)[O-].CC(=O)SCCNC(=O)CCNC(=O)[C@H](O)C(C)(C)COP(=O)([O-])OP(=O)([O-])OC[C@H]1O[C@@H](N2C=NC3=C2N=CN=C3N)[C@H](O)[C@@H]1OP(=O)([O-])[O-].[H+].[H+].[H+].[H+].[H+].[H+]>>*N[C@@H](COP(=O)([O-])OCC(C)(C)[C@@H](O)C(=O)NCCC(=O)NCCSC(=O)CC(=O)CC(=O)CC(=O)CC(=O)CC(=O)CC(C)=O)C(*)=O.O=C=O.O=C=O.O=C=O.O=C=O.O=C=O.O=C=O.CC(C)(COP(=O)([O-])OP(=O)([O-])OC[C@H]1O[C@@H](N2C=NC3=C2N=CN=C3N)[C@H](O)[C@@H]1OP(=O)([O-])[O-])[C@@H](O)C(=O)NCCC(=O)NCCS.CC(C)(COP(=O)([O-])OP(=O)([O-])OC[C@H]1O[C@@H](N2C=NC3=C2N=CN=C3N)[C@H](O)[C@@H]1OP(=O)([O-])[O-])[C@@H](O)C(=O)NCCC(=O)NCCS.CC(C)(COP(=O)([O-])OP(=O)([O-])OC[C@H]1O[C@@H](N2C=NC3=C2N=CN=C3N)[C@H](O)[C@@H]1OP(=O)([O-])[O-])[C@@H](O)C(=O)NCCC(=O)NCCS.CC(C)(COP(=O)([O-])OP(=O)([O-])OC[C@H]1O[C@@H](N2C=NC3=C2N=CN=C3N)[C@H](O)[C@@H]1OP(=O)([O-])[O-])[C@@H](O)C(=O)NCCC(=O)NCCS.CC(C)(COP(=O)([O-])OP(=O)([O-])OC[C@H]1O[C@@H](N2C=NC3=C2N=CN=C3N)[C@H](O)[C@@H]1OP(=O)([O-])[O-])[C@@H](O)C(=O)NCCC(=O)NCCS.CC(C)(COP(=O)([O-])OP(=O)([O-])OC[C@H]1O[C@@H](N2C=NC3=C2N=CN=C3N)[C@H](O)[C@@H]1OP(=O)([O-])[O-])[C@@H](O)C(=O)NCCC(=O)NCCS.CC(C)(COP(=O)([O-])OP(=O)([O-])OC[C@H]1O[C@@H](N2C=NC3=C2N=CN=C3N)[C@H](O)[C@@H]1OP(=O)([O-])[O-])[C@@H](O)C(=O)NCCC(=O)NCCS
Status: approved, chemically balanced.

Enzymes curated in Swiss-Prot (5 proteins, 5 organisms):
- Aspergillus nidulans (strain FGSC A4 / ATCC 38163 / CBS 112.46 / NRRL 194 / M139) (Emericella nidulans): ndlA, Non-reducing polyketide synthase ndlA (Q5AXA9; physiological direction left-to-right; experimental; PMID:22510154)
- Aspergillus oryzae (strain ATCC 42149 / RIB 40) (Yellow koji mold): diaA, Non-reducing polyketide synthase diaA (Q2U886; physiological direction left-to-right; experimental; PMID:33957045)
- Penicillium nalgiovense: ngvA, Non-reducing polyketide synthase nvgA (A0A1V6YVI6; physiological direction left-to-right; experimental; PMID:33957045)
- Trichoderma harzianum (strain CBS 226.95 / KCTC 16976) (Green mold) (Hypocrea lixii): hznA, Non-reducing polyketide synthase hznA (A0A2T4A538; physiological direction left-to-right; experimental; PMID:33957045)
- Trichoderma reesei (strain QM6a) (Filamentous fungus) (Hypocrea jecorina): dia1, Non-reducing polyketide synthase dia1 (G0RVB3; physiological direction left-to-right; experimental; PMID:42346533)

Literature: PMID:22510154
